Transport systems of one family in the Transporter Classification Database (α-Type Channels).

The gp063 viroporin IMV membrane protein 12 of 73 aas and 1 TMS encompasing residues 45 - 69, thus being C-terminal.
Example: gp063 viroporin protein of Monkeypox virus
Substrates: ion
Protein: WBK62763.1 - MPXVgp063 - Monkeypox virus - 1 TMS

gp063 viroporin Imv membrane protein of 63 aas and 1 C-terminal TMS.
Example: gp063 viroporin of Pteropox virus
Substrates: ion
Protein: YP_009268764.1 - imv membrane protein - Pteropox virus - 1 TMS

Uncharacterized protein of 69 aas with 1 C-terminal TMS.
Example: UP of Bovine papular stomatitis virus
Protein: NP_957940.1 - hypothetical protein BPSVgORF031 - Bovine papular stomatitis virus - 1 TMS

Uncharacterized protein of 65 aas with 1 C-terminal TMS.
Example: UP of Flamingopox virus FGPVKD09
Protein: YP_009448007.1 - hypothetical protein C1178_gp090 - Flamingopox virus FGPVKD09 - 1 TMS

The entry described above is The A15.5L Viroporin (A15.5L-VP) Family (TC 1.A.144).